MetJ regulon
Vibrio harveyi ATCC BAA-1116, RegPrecise 3

Biological process: Methionine metabolism; Methionine biosynthesis
Effector: S-adenosylmethionine
Regulator family: MetJ
Regulator locus tag: VIBHAR_00050
Regulog: MetJ - Vibrionales
Regulator type: Transcription factor
Regulation mode: repressor
Size: 18 genes in 13 operons
Method: comparative genomics reconstruction; positions are relative to the first gene's start codon

Regulated operons:
- metF. Sites: AGACATAT-(0)-AGACGTCT at -72 (score 7.7); AGACGTCT-(0)-AAACGTCG at -64 (score 7.3). Genes: metF (VIBHAR_00047): 5,10-methylenetetrahydrofolate reductase (EC 1.5.1.20).
- metB-metL. Sites: AGACATAT-(0)-AGACGTCT at -151 (score 8.1); AGACGTCT-(0)-AGAAGTGT at -143 (score 7.4); AGAAGTGT-(0)-TGACGTCT at -135 (score 6.6). Genes: metB (VIBHAR_00049): Cystathionine gamma-synthase (EC 2.5.1.48); metL (VIBHAR_00048): Aspartokinase (EC 2.7.2.4) / Homoserine dehydrogenase (EC 1.1.1.3).
- metN-metI-metQ. Sites: ATACATTT-(0)-AGACGTCT at -153 (score 7.1); AGACGTCT-(0)-AGACGTAA at -145 (score 7.1); AGACGTAA-(0)-AAATATCT at -137 (score 6.1). Genes: metN (VIBHAR_01202): Methionine ABC transporter ATP-binding protein; metI (VIBHAR_01201): Methionine ABC transporter permease protein; metQ (VIBHAR_01200): Methionine ABC transporter substrate-binding protein.
- metT. Sites: AGCCATTT-(0)-AGACGTCT at -84 (score 7.4); AGACGTCT-(0)-AGACGTTG at -76 (score 7.6). Genes: metT (VIBHAR_01104): Methionine transporter MetT, NhaC antiporter family.
- metK. Site: AGACGTCT-(0)-AGATGTAG at -97 (score 7.2). Genes: metK (VIBHAR_03568): S-adenosylmethionine synthetase (EC 2.5.1.6).
- metH. Site: AGACGTCT-(0)-AGACTCCT at -66 (score 7.3). Genes: metH (VIBHAR_03712): 5-methyltetrahydrofolate--homocysteine methyltransferase (EC 2.1.1.13).
- btuB. Site: AGCAATCT-(0)-AGATGGCT at -231 (score 6.9). Genes: btuB (VIBHAR_00261): TonB-dependent outer membrane transporter for vitamin B12.
- metJ. Sites: AGACGTCA-(0)-ACACTTCT at -110 (score 6); ACACTTCT-(0)-AGACGTCT at -102 (score 6.9); AGACGTCT-(0)-ATATGTCT at -94 (score 7.7). Genes: metJ (VIBHAR_00050): S-adenosylmethionine-responsive transcriptional repressor MetJ.
- mtsA-mtsB-mtsC. Site: AGCCATCC-(0)-AGACAGAT at -244 (score 5.3). Genes: mtsA (VIBHAR_05109): Substrate-specific component MtsA of methionine-regulated ECF transporter; mtsB (VIBHAR_05108): Duplicated ATPase component MtsB of energizing module of methionine-regulated ECF transporter; mtsC (VIBHAR_05107): Transmembrane component MtsC of energizing module of methionine-regulated ECF transporter.
- csd. Site: ATCCATCA-(0)-AGATGGTT at -217 (score 5.3). Genes: csd (VIBHAR_02028): Cysteine desulfurase (EC 2.8.1.7).
- metA. Site: AGATGTAT-(0)-AGACGTCT at -44 (score 8). Genes: metA (VIBHAR_02491): Homoserine O-succinyltransferase (EC 2.3.1.46).
- metR. Sites: AGATGTCT-(0)-GGATGGCT at -203 (score 7.1); AGACGTCT-(0)-AGACGTTT at -82 (score 8.1). Genes: metR (VIBHAR_02773): Homocysteine-responsive transcriptional regulator of methionine metabolism, LysR family.
- metE. Sites: AAACGTCT-(0)-AGACGTCT at -198 (score 7.7); AGCCATCC-(0)-AGACATCT at -77 (score 6.3). Genes: metE (VIBHAR_02772): 5-methyltetrahydropteroyltriglutamate--homocysteine methyltransferase (EC 2.1.1.14).
